Cd276 (MGI:MGI:2183926)
GO-CAM causal activity model. Organism: Mus musculus.

Annotated activities:
- Cd276 acts causally upstream of or within negative regulation of interleukin-2 production [PMID 12925852]
- Cd276 acts causally upstream of or within positive regulation of interleukin-2 production [PMID 16751379]
- Cd276 acts causally upstream of or within positive regulation of T cell proliferation [PMID 16751379]
- Cd276 acts causally upstream of or within positive regulation of bone mineralization [PMID 15317945]
- Cd276 acts causally upstream of or within negative regulation of type II interferon production [PMID 12925852]
- Cd276 acts causally upstream of or within negative regulation of T cell proliferation [PMID 12925852]
- Cd276 acts causally upstream of or within positive regulation of osteoblast differentiation [PMID 15317945]
- Cd276 acts causally upstream of or within regulation of immune response [PMID 12925852]
- Cd276 acts causally upstream of or within negative regulation of inflammatory response [PMID 12925852]
- Cd276 has signaling receptor binding [PMID 12055244]
Other statements:
- Cd276 (located in external side of plasma membrane (part of B cell)) [PMID 12925852]
- Cd276 (located in external side of plasma membrane (part of dendritic cell)) [PMID 12925852]
- Cd276 (located in external side of plasma membrane (part of fibroblast)) [PMID 12925852]
- Cd276 (located in external side of plasma membrane (part of macrophage)) [PMID 12925852]
- Cd276 (located in external side of plasma membrane (part of osteoblast)) [PMID 15317945]